Pathway figure: Summary of SEPT6-regulated Hippo/YAP signaling pathway in HCC
Paper: SEPT6 drives hepatocellular carcinoma cell proliferation, migration and invasion via the Hippo/YAP signaling pathway. Yuhui Fan, et al. Int J Oncol. 2021 Jun;58(6):25. PMC8025964, F6
Automatic matches of the figure's words to Homo sapiens gene names (unchecked): LATS1, CCND1, MMP2, NDUFA13

Caption: Summary of SEPT6-regulated Hippo/YAP signaling pathway in HCC. SEPT6 expression was upregulated in HCC, which inactivated Hippo signaling, dephosphorylated and stabilized the downstream effector YAP and upregulated YAP expression. Subsequently, active YAP was translocated to the nucleus and promoted transactivation of cyclin D1 and MMP2, resulting in HCC cell proliferation and metastasis. SEPT6, septin 6; YAP, yes-associated protein; HCC, hepatocellular carcinoma; MMP2, matrix metallopeptidase 2; TEAD, TEA domain transcription factor; p, phosphorylated
